Organisms with evidence: Chromobacterium violaceum ATCC 12472, Streptomyces sp. TP-A0274, Nonomuraea longicatena, Chromobacterium violaceum
Source: MetaCyc
The source copy stores no step order; order and directions below are inferred from shared metabolites.

Reactions in order:
1. L-tryptophan + oxygen => H+ + 2-imino-3-(indol-3-yl)propanoate + hydrogen peroxide (EC 1.4.3.23)
   enzyme: L-tryptophan oxidase [Chromobacterium violaceum], encoded by vioA (CV_3274); cofactors: FAD
   enzyme: L-tryptophan oxidase, gene not recorded (protein L-amino acid oxidase)
   enzyme: L-tryptophan oxidase [Streptomyces sp. TP-A0274], encoded by staO (Q83WG4)
   enzyme: L-tryptophan oxidase [Nonomuraea longicatena], encoded by nokA
2. 2 2-imino-3-(indol-3-yl)propanoate + hydrogen peroxide => N-[2-(carboxylatoamino)-1,2-bis(1H-indol-3-yl)ethyl]carbamate + 2 H2O (EC 1.21.98.2)
   enzyme: N-[2-(carboxylatoamino)-1,2-bis(1H-indol-3-yl)ethyl]carbamate synthase [Chromobacterium violaceum], encoded by vioB (CV_3273); cofactors: heme b, Fe2+
   enzyme: chromopyrrolic acid synthase, gene not recorded
   enzyme: chromopyrrolate synthase [Streptomyces sp. TP-A0274], encoded by staD (Q8GRF3); cofactors: heme b
   enzyme: chromopyrrolic acid synthase [Nonomuraea longicatena], encoded by nokB
3. N-[2-(carboxylatoamino)-1,2-bis(1H-indol-3-yl)ethyl]carbamate + 2 H+ => protodeoxyviolaceinate + ammonium + CO2
   enzyme: protodeoxyviolaceinate synthase [Chromobacterium violaceum], encoded by vioE (Q7NSZ5)
4. protodeoxyviolaceinate + oxygen + NAD(P)H + H+ => protoviolaceinate + NAD(P)+ + H2O (EC 1.14.13.217)
   enzyme: protoviolaceinate synthase [Chromobacterium violaceum], encoded by vioD (CV_3271); cofactors: FAD
5. protoviolaceinate + oxygen + NAD(P)H + H+ => violaceinate + NAD(P)+ + H2O (EC 1.14.13.224)
   enzyme: violaceinate synthase [Chromobacterium violaceum], encoded by vioC (CV_3272); cofactors: FAD
6. violaceinate + oxygen + H+ => violacein + CO2 + H2O (spontaneous)
7. protodeoxyviolaceinate + oxygen + NAD(P)H + H+ => deoxyviolaceinate + NAD(P)+ + H2O (EC 1.14.13.224)
   enzyme: deoxyviolaceinate synthase [Chromobacterium violaceum], encoded by vioC (CV_3272); cofactors: FAD
   follows step 3
8. deoxyviolaceinate + oxygen + H+ => deoxyviolacein + CO2 + H2O (spontaneous)
9. protoviolaceinate + oxygen + H+ => proviolacein + CO2 + H2O (spontaneous)
   follows step 4
10. protodeoxyviolaceinate + oxygen + H+ => prodeoxyviolacein + CO2 + H2O (spontaneous)
   follows step 3

Genes (9): vioA, staO, nokA, vioB, staD, nokB, vioE, vioD, vioC

This is the pathway violacein biosynthesis

Identifier: PWY-7040
Pathway class: Secondary Metabolite Biosynthesis
Expected taxonomic range: Bacteria
